MNXR155104: CDP-diacylglycerol synthase(16:1(9Z)/16:1(9Z))

Reaction: CDP-1,2-diacyl-sn-glycerol(16:1(9Z)/16:1(9Z)) + diphosphate = CTP + 1,2-dihexadec-9-enoyl-sn-glycerol 3-phosphate
Not balanced or not checked.

The same reaction in each source database:
- BiGG CDPDAGS_HDE_HDE_c (CDP-diacylglycerol synthase(16:1(9Z)/16:1(9Z))): Diphosphate + CDP-1,2-diacyl-sn-glycerol(16:1(9Z)/16:1(9Z)) = CTP C9H12N3O14P3 + H+ + 1,2-dihexadec-9-enoyl-sn-glycerol 3-phosphate
